# thermopsin
EC 3.4.23.42
Class: Hydrolases > Acting on peptide bonds (peptidases) > Aspartic endopeptidases

Reaction:
Similar in specificity to pepsin A preferring bulky hydrophobic amino acids in P1 and P1'

Comment:
From the thermophilic archaeon Sulfolobus acidocaldarius. Maximally active at pH 2 and 90 _degree_C. Weakly inhibited by pepstatin but shows no sequence similarity to pepsin. Type example of peptidase family A5.

Orthologs:
thermopsin (K01385)

History:
EC 3.4.23.42 created 1992 as EC 3.4.99.43, transferred 2000 to EC 3.4.23.42

References:
Lin X and Tang J. Thermopsin. Methods Enzymol 248:156-68 (1995) PMID:7674919
